Slc6a3 (MGI:MGI:94862)
GO-CAM causal activity model. Organism: Mus musculus.

Annotated activities:
- Slc6a3 has dopamine binding [direct assay: PMID 18671743]
- Slc6a3 has dopamine:sodium symporter activity [mutant phenotype: PMID 9520487]
- Slc6a3 acts causally upstream of or within response to cocaine [direct assay: PMID 18671743]
- Slc6a3 acts causally upstream of or within positive regulation of multicellular organism growth [mutant phenotype: PMID 9247269]
- Slc6a3 acts causally upstream of or within regulation of dopamine metabolic process [mutant phenotype: PMID 9247269, PMID 9520487]
- Slc6a3 acts causally upstream of or within dopamine catabolic process [mutant phenotype: PMID 9520487]
- Slc6a3 acts causally upstream of or within prepulse inhibition [mutant phenotype: PMID 11150348]
- Slc6a3 acts causally upstream of or within obsolete dopamine transport [mutant phenotype: PMID 9520487]
- Slc6a3 acts causally upstream of or within dopamine uptake [sequence orthology: PMID 16024787]
- Slc6a3 acts causally upstream of or within dopamine biosynthetic process [mutant phenotype: PMID 9520487]
- Slc6a3 acts causally upstream of or within adenohypophysis development (results in development of adenohypophysis pars anterior) [mutant phenotype: PMID 9247269]
- Slc6a3 acts causally upstream of or within adenohypophysis development (results in development of adenohypophysis pars intermedia) [mutant phenotype: PMID 9247269]
- Slc6a3 acts causally upstream of or within lactation [mutant phenotype: PMID 9247269]
- Slc6a3 acts causally upstream of or within locomotory behavior [genetic interaction, mutant phenotype: PMID 11150348]
- Slc6a3 acts causally upstream of or within sensory perception of smell [mutant phenotype: PMID 16765459]
- Slc6a3 has monoamine transmembrane transporter activity [sequence orthology: PMID 16024787]
Other statements:
- Slc6a3 (located in axon) [direct assay: PMID 17761882]